Type: chemical
Organism: Homo sapiens

Targets:
- [this chemical] down-regulates the activity of DNMT1 by chemical inhibition. PMID 14585280

Regulator: 5-aza-2'-deoxycytidine
Identifier: CHEBI:50131